# SGK2 (serum/glucocorticoid regulated kinase 2)

Organism: Homo sapiens
Source: PhosphoSitePlus kinase-substrate dataset
Notation: residue and position, then seven residues on each side, with modifiable residues in lower case

Substrates (3):
- LCP1 (lymphocyte cytosolic protein 1): S5 ___MARGsVsDEEMM (in vitro)
- MDM2 (MDM2 proto-oncogene): S166 SsRRRAIsEtEENsD (in vitro)
- PTOV1 (PTOV1 extended AT-hook containing adaptor protein): S53 PPRIRARsAPPMEGA (in vitro); S36 VRAVRsRsWPAsPRG (in vivo and in vitro)
